Tetraacyldisaccharide 4'-kinase (gene LPXK, UniProt A0Q8A0, HMDBP13711); also called Lipid A 4'-kinase

Organism: Francisella tularensis subsp. novicida U112
EC: 2.7.1.130
Specific function: Transfers the gamma-phosphate of ATP to the 4'-position of a tetraacyldisaccharide 1-phosphate intermediate (termed DS-1-P) to form tetraacyldisaccharide 1,4'-bis-phosphate (lipid IVA).
Domains: LpxK (PF02606)

Pathways:
lipid IV(A) biosynthesis; Lipopolysaccharide biosynthesis (map00540)

Associated metabolites:
Lipid IVA

Gene Ontology:
Biological process: lipid A biosynthetic process
Molecular function: ATP binding; tetraacyldisaccharide 4'-kinase activity

References:
PMID 17550600